killer cell lectin-like receptor subfamily F member 1
KEGG ortholog K10075
Symbol: KLRF1

Functional classification
- KEGG Orthology (KO) > Brite Hierarchies > Protein families: signaling and cellular processes > Lectins
- Lectins > C-Type lectins > NK cell receptors

Genes in model organisms
- Homo sapiens (human): KLRF1
